OptFlux repository model iRsp1095: genome-scale metabolic model of an organism that the file does not name

The model has 1309 reactions, 1100 metabolites and 0 genes. Metabolites by compartment: cytosol 796, extracellular 154, periplasm 150.

Subsystems (reactions, genes):
- Transport, outer membrane: 151, 0
- Transport, inner membrane: 149, 0
- Exchange reaction: 148, 0
- Purine metabolism: 73, 0
- Porphyrin and chlorophyll metabolism: 59, 0
- Fatty acid biosynthesis: 53, 0
- Pyrimidine metabolism: 45, 0
- Alanine, aspartate and glutamate metabolism: 29, 0
- Arginine and proline metabolism: 29, 0
- Carotenoid biosynthesis: 28, 0
- Fatty acid metabolism: 28, 0
- Glycine, serine and threonine metabolism: 26, 0
- Glycerophospholipid metabolism: 24, 0
- Aminoacyl-tRNA biosynthesis: 23, 0
- Propanoate metabolism: 23, 0
- Phenylalanine, tyrosine and tryptophan biosynthesis: 22, 0
- Valine, leucine and isoleucine biosynthesis: 22, 0
- Folate biosynthesis: 20, 0
- Pentose phosphate pathway: 20, 0
- Cysteine and methionine metabolism: 18, 0
- Pyruvate metabolism: 18, 0
- Glycolysis / Gluconeogenesis: 17, 0
- Nicotinate and nicotinamide metabolism: 16, 0
- Histidine metabolism: 15, 0
- Pentose and glucuronate interconversions: 15, 0
- Peptidoglycan biosynthesis: 15, 0
- Lipopolysaccharide biosynthesis: 13, 0
- Valine, leucine and isoleucine degradation: 13, 0
- Nitrogen metabolism: 12, 0
- Pantothenate and CoA biosynthesis: 12, 0
- Amino sugar and nucleotide sugar metabolism: 11, 0
- Vitamin B6 metabolism: 11, 0
- Oxidative phosphorylation: 11, 0
- Fructose and mannose metabolism: 11, 0
- Terpenoid backbone biosynthesis: 11, 0
- Riboflavin metabolism: 10, 0
- Glyoxylate and dicarboxylate metabolism: 9, 0
- Ubiquinone and other terpenoid-quinone biosynthesis: 9, 0
- Succinate metabolism: 8, 0
- Starch and sucrose metabolism: 8, 0
- Lysine biosynthesis: 7, 0
- Citrate cycle (TCA cycle): 7, 0
- Thiamine metabolism: 6, 0
- Methane metabolism: 6, 0
- Glutathione metabolism: 5, 0
- Carbon fixation in photosynthetic organisms: 5, 0
- Lipoic acid metabolism: 4, 0
- Sulfur metabolism: 4, 0
- Polyketide sugar unit biosynthesis: 4, 0
- D-Alanine, D-Glutamine and D-glutamate metabolism: 4, 0
- Taurine and hypotaurine metabolism: 3, 0
- Demand reactions: 3, 0
- Biotin metabolism: 3, 0
- Biomass production: 2, 0
- PHB Synthesis: 2, 0
- Sulfolipid biosynthesis: 2, 0
- Photosynthesis proteins: 1, 0
- Hydrogen metabolism: 1, 0
- Lipid biosynthesis proteins: 1, 0
- Lysine degradation: 1, 0
- One carbon pool by folate: 1, 0
- Selenoamino acid metabolism: 1, 0
- Galactose metabolism: 1, 0

Biomass reaction Biomass (Photo): 0.0236595 dTTP + 5.9e-05 2-Octaprenylphenol + 0.0274 [GlcNAc-(1->4)-Mur2Ac(oyl-L-Ala-g-D-Glu-A2pm-D-Ala-D-Ala)]n- + 0.138406 L-Histidyl-tRNA(His) + 0.318272 L-Threonyl-tRNA(Thr) + 0.049752 5-Methyltetrahydrofolate + 0.0105867 dGTP + 0.295103 L-Isoleucyl-tRNA(Ile) + 0.0725563 L-Cysteinyl-tRNA(Cys) + 5e-05 Acetyl-CoA + 5.9e-05 di-trans,poly-cis-Undecaprenyldiphosphate + 0.562159 Glycyl-tRNA(Gly) + 0.437777 L-Arginyl-tRNA(Arg) + 0.08905 Phosphatidylethanolamine + 0.010573 dATP + 0.03483 Putrescine + 0.0234682 dCTP + 1e-05 FAD + 0.0612705 CTP + 5.9e-05 S-Adenosyl-L-methionine + 5.9e-05 Pyridoxalphosphate + 0.00317621 Bacteriochlorophylla + 5.9e-05 Thiamindiphosphate + 0.831653 L-Alanyl-tRNA + 0.000995 AMP + 0.144503 L-Asparaginyl-tRNA(Asn) + 0.029528 UTP + 5.9e-05 CoA + 0.00697 Spermidine + 0.278031 L-Seryl-tRNA(Ser) + 0.160965 L-Methionyl-tRNA + 0.002783 Cardiolipin + 0.00834 LPS + 0.459726 L-Valyl-tRNA(Val) + 0.044525 Phosphatidylcholine + 0.027828 Sulfoquinovosyldiacylglycerol + 5.9e-05 Biotinyl-5'-AMP + 5.9e-05 Riboflavin + 0.207304 L-Phenylalanyl-tRNA(Phe) + 0.0640202 L-Tryptophanyl-tRNA(Trp) + 0.00299 D-Glucose1-phosphate + 0.407291 Glutaminyl-tRNA + 5.9e-05 Glutathione + 0.329247 L-Prolyl-tRNA(Pro) + 0.00142908 Spheroidene + 5.9e-05 HemeO + 53.6466 ATP + 0.00214 NAD + 5e-05 NADH + 0.000398 NADPH + 0.169501 L-Lysyl-tRNA + 0.000129 NADP + 0.55972 L-Leucyl-tRNA + 3e-06 Succinyl-CoA + 0.063116 GTP + 0.100182 Phosphatidylglycerol + 0.122553 L-Tyrosyl-tRNA(Tyr) + 0.162794 L-Glutamyl-tRNA(Glu) + 0.339612 L-Aspartyl-tRNA(Asp) => 0.459726 tRNA(Val) + 0.0640202 tRNA(Trp) + 0.318272 tRNA(Thr) + 0.278031 tRNA(Ser) + 0.329247 tRNA(Pro) + 0.207304 tRNA(Phe) + 0.407291 tRNA(Gln) + 0.160965 tRNA(Met) + 0.144503 tRNA(Asn) + 0.169501 tRNA(Lys) + 0.55972 tRNA(Leu) + 0.295103 tRNA(Ile) + 53.6157 H + 0.138406 tRNA(His) + 0.0725563 tRNA(Cys) + 0.339612 tRNA(Asp) + 0.562159 tRNA(Gly) + 0.162794 tRNA(Glu) + 53.6157 H2O + 53.6157 Orthophosphate + 0.437777 tRNA(Arg) + 0.831653 tRNA(Ala) + 53.6157 ADP + 0.28447 Diphosphate + 0.122553 tRNA(Tyr)

Biomass reaction Biomass (Aero): 0.0414882 dTTP + 0.0274 [GlcNAc-(1->4)-Mur2Ac(oyl-L-Ala-g-D-Glu-A2pm-D-Ala-D-Ala)]n- + 0.136063 L-Histidyl-tRNA(His) + 0.312886 L-Threonyl-tRNA(Thr) + 0.049752 5-Methyltetrahydrofolate + 0.0185643 dGTP + 0.290109 L-Isoleucyl-tRNA(Ile) + 0.0713284 L-Cysteinyl-tRNA(Cys) + 5e-05 Acetyl-CoA + 5.9e-05 di-trans,poly-cis-Undecaprenyldiphosphate + 0.552645 Glycyl-tRNA(Gly) + 0.430368 L-Arginyl-tRNA(Arg) + 0.077027 Phosphatidylethanolamine + 0.0185403 dATP + 0.03483 Putrescine + 0.0411528 dCTP + 1e-05 FAD + 0.0907388 CTP + 5.9e-05 S-Adenosyl-L-methionine + 5.9e-05 Pyridoxalphosphate + 5.9e-05 Thiamindiphosphate + 0.817579 L-Alanyl-tRNA + 0.000995 AMP + 0.142057 L-Asparaginyl-tRNA(Asn) + 0.0437295 UTP + 5.9e-05 CoA + 0.273326 L-Seryl-tRNA(Ser) + 0.00697 Spermidine + 0.158241 L-Methionyl-tRNA + 0.002407 Cardiolipin + 5.9e-05 Ubiquinone + 0.00834 LPS + 0.451946 L-Valyl-tRNA(Val) + 0.038513 Phosphatidylcholine + 0.024071 Sulfoquinovosyldiacylglycerol + 5.9e-05 Biotinyl-5'-AMP + 5.9e-05 Riboflavin + 0.203795 L-Phenylalanyl-tRNA(Phe) + 0.0629368 L-Tryptophanyl-tRNA(Trp) + 0.00299 D-Glucose1-phosphate + 0.400398 Glutaminyl-tRNA + 5.9e-05 Glutathione + 0.323675 L-Prolyl-tRNA(Pro) + 6.76934e-05 Spheroidenone + 5.9e-05 HemeO + 48.8796 ATP + 0.00214 NAD + 5e-05 NADH + 0.000398 NADPH + 0.166633 L-Lysyl-tRNA + 0.000129 NADP + 0.550248 L-Leucyl-tRNA + 3e-06 Succinyl-CoA + 0.0934719 GTP + 0.086655 Phosphatidylglycerol + 0.120479 L-Tyrosyl-tRNA(Tyr) + 0.160039 L-Glutamyl-tRNA(Glu) + 0.333865 L-Aspartyl-tRNA(Asp) => 0.451946 tRNA(Val) + 0.0629368 tRNA(Trp) + 0.312886 tRNA(Thr) + 0.273326 tRNA(Ser) + 0.323675 tRNA(Pro) + 0.203795 tRNA(Phe) + 0.400398 tRNA(Gln) + 0.158241 tRNA(Met) + 0.142057 tRNA(Asn) + 0.166633 tRNA(Lys) + 0.550248 tRNA(Leu) + 0.290109 tRNA(Ile) + 48.8341 H + 0.136063 tRNA(His) + 0.0713284 tRNA(Cys) + 0.333865 tRNA(Asp) + 0.552645 tRNA(Gly) + 0.160039 tRNA(Glu) + 48.8341 H2O + 48.8341 Orthophosphate + 0.430368 tRNA(Arg) + 0.817579 tRNA(Ala) + 48.8341 ADP + 0.28447 Diphosphate + 0.120479 tRNA(Tyr)